Organism: Pseudomonas aeruginosa PAO1
Location: Cytoplasmic
General function: carbon utilization, aromatic compound catabolic process, cellular catabolic process, cellular aromatic compound metabolic process, oxidation-reduction process
Specific function: catalytic activity

Protein: anthranilate dioxygenase small subunit (antB, PA2513)